ABCA1: innate immunity interactions
Curated in InnateDB. Organism: Homo sapiens.

ABCA1 interacts with APOA1 (physical association). anti bait coimmunoprecipitation, monocyte, peripheral blood, PMID 22271762; cross-linking study, PMID 12084722
EGR1 interacts with ABCA1 (physical association; ABCA1 dna). chromatin immunoprecipitation assay, monocyte, peripheral blood, PMID 19374776
ERBB2IP physically interacts with ABCA1 (physical interaction). peptide array, PMID 15123239; unspecified method, PMID 15123239
PBX1 interacts with ABCA1 (physical association; ABCA1 dna). chromatin immunoprecipitation assay, epithelial cell, ovary adenocarcinoma cell line, PMID 27590741